A biochemical reaction

Equation
Dihydromyricetin + 2-Oxoglutarate + Oxygen <=> Myricetin + Succinate + CO2 + H2O

Compounds
* H2O (C00001, H2O)
* Oxygen (C00007, O2)
* CO2 (C00011, CO2)
* 2-Oxoglutarate (C00026, C5H6O5)
* Succinate (C00042, C4H6O4)
* Dihydromyricetin (C02906, C15H12O8)
* Myricetin (C10107, C15H10O8)

Substrate-product pairs
* Dihydromyricetin / Myricetin (RC00657)

Pathways
* Flavonoid biosynthesis (map00941)
* Biosynthesis of secondary metabolites (map01110)

This reaction is dihydroflavonol,2-oxoglutarate:oxygen oxidoreductase.
KEGG reaction R06539

Enzymes
* flavonol synthase (EC 1.14.20.6)

Orthologs
* flavonol synthase (FLS, K05278): Arabidopsis FLS1, FLS6, FLS2, FLS3, FLS4, FLS5

Comment
* flavonol synthase

Cross-references
* RHEA: 61143
